Selenium-binding protein 1 (gene SELENBP1, UniProt Q13228, HMDBP10715, locus 1q21.3); also called 56 kDa selenium-binding protein, SBP56, SP56

Organism: Homo sapiens
EC: 1.8.3.4
Location: Nucleus; Cytoplasm; Peripheral membrane protein; Membrane; cytosol
General function: Involved in selenium binding
Specific function: Selenium-binding protein which may be involved in the sensing of reactive xenobiotics in the cytoplasm. May be involved in intra-Golgi protein transport
Domains: SBP56 (PF05694)

Associated metabolites:
Selenium

Gene Ontology:
Function: binding; selenium binding

References:
PMID 14702039, PMID 15489334, PMID 16710414, PMID 19118533, PMID 9027582, PMID 9679983, PMID 14991897, PMID 16223876, PMID 16380993, PMID 16645984